Ca2+ Transportome and the Interorganelle Communication in Hepatocellular Carcinoma
Ca2+ Transportome and the Interorganelle Communication in Hepatocellular Carcinoma. Hong-Toan Lai, et al. Cells. 2022 Mar;11(5):815. PMC8909868, F2

Deregulation of MCU and MCUR1-involved mitochondrial Ca2+ uptake in tumorigenesis and metastasis of hepatocellular carcinoma. Scheme of key actors involved in the retrograde signalling pathway from mitochondria to nucleus that promote HCC tumorigenesis. The increase in MCU-dependent mitochondrial Ca2+ results in the overproduction of mitochondrial ROS. This, in turn, inhibits NAD+/SIRT3/SOD2 pathway and stimulates the activation of ROS/JNK pathway that promotes HCC migration and invasion. Overexpression of MCRU1 exhibits the same effect on ROS production but inactivates P53 via ROS/Akt/MDM2 pathway, promoting HCC proliferation and evading apoptosis (a cell death mechanism) by modifying transcriptional profiles of BAX, Bcl-2, p21, cyclin D1, and cyclin E. The activation of Snail-related EMT and ROS/Nrf2/Notch signalling pathway was also observed in MCUR1 overexpressed HCC, thus inducing metastasis by transcriptionally upregulating N-cadherin and vimentin, and downregulating ZO-1 and E-cadherin. Figure created with BioRender.com (accessed on 20 January 2022).

Candidate Homo sapiens genes, from OCR of the figure and alias matching: SIRT3, MDM2, MMP2, KEAP1, BAX, NOTCH1, CDH1, CDH2
